Molybdopterin biosynthesis in Chloroflexus aurantiacus (strain ATCC 29364 / DSM 637 / Y-400-fl)

Class: Cofactor biosynthesis

Member: Cyclic pyranopterin monophosphate synthase, gene moaC (Chy400_0829), UniProt B9LKK2, EC 4.6.1.17
  (8S)-3',8-cyclo-7,8-dihydroguanosine 5'-triphosphate = cyclic pyranopterin phosphate + diphosphate [RHEA:49580]
  Evidence for the pathway: by sequence model
